SPy1285 regulon
Streptococcus agalactiae 2603V/R, RegPrecise 3

Biological process: Transport
Regulator family: GntR/Others
Regulator locus tag: SAG0938
Regulog: SPy1285 - Streptococcaceae
Regulator type: Transcription factor
Regulation mode: repressor
Size: 7 genes in 3 operons
Method: comparative genomics reconstruction; positions are relative to the first gene's start codon

Regulated operons:
Operon SPy1285
  Site: TTGTACTATTTTTATAGTACAA at -51 (score 6.5)
  SPy1285 (SAG0938): Predicted transcriptional regulator, GntR family
Operon SPy0836-SPy0837-SPy0838
  Site: TTGTTCTATATTAATAATACAA at -35 (score 6.2)
  SPy0836 (SAG1361): Predicted ABC transporter, periplasmic protein
  SPy0837 (SAG1360): Predicted ABC transporter, ATP-binding protein
  SPy0838 (SAG1359): Predicted ABC transporter, permease protein
Operon SAG0279-SAG0280-SAG0281
  Site: TTGTATATATAAAATAATACAA at -56 (score 5.3)
  SAG0279: hypothetical protein
  SAG0280: ABC-type multidrug transport system, ATPase component
  SAG0281: ABC transporter permease protein
